Rps6kb1 (ribosomal protein S6 kinase B1)
Rattus norvegicus, PhosphoSitePlus kinase-substrate dataset

Notation: residue and position, then seven residues on each side, with modifiable residues in lower case

Substrates (5):
- Srebf1 (sterol regulatory element binding transcription factor 1): S419 LGSRGSssGGsDsEP (in vivo); S418 SLGSRGSssGGsDsE (in vivo); S422 RGSssGGsDsEPDSP (in vivo)
- Bad (BCL2-associated agonist of cell death): S137 PFRGRsRsAPPNLWA in Bcl-2_BAD (in vivo); S137 PFRGRsRsAPPNLWA in Bcl-2_BAD (in vitro, human kinase)
- Irs1 (insulin receptor substrate 1): S1100 GCRRRHssEtFSAPt (in vitro, mouse kinase)
- Gsk3b (glycogen synthase kinase 3 beta): S9 SGRPRTTsFAESCKP (in vitro)
- Rps6 (ribosomal protein S6): S235 IAKRRRLssLRAsts (in vitro); S240 RLssLRAstsKsESs (in vitro); S236 AKRRRLssLRAstsK (in vitro); S244 LRAstsKsESsQK__ (in vitro)
